Pathway figure: Proposed model of regulation of pro-apoptotic signaling pathway by miR-128
Paper: miR-128 exerts pro-apoptotic effect in a p53 transcription-dependent and -independent manner via PUMA-Bak axis. Y K Adlakha, et al. Cell Death Dis. 2013 Mar;4(3):e542. PMC3613825, F8
Automatic matches of the figure's words to Homo sapiens gene names (unchecked): IGFBP5, SIRT1, MDM2

Caption: Proposed model of regulation of pro-apoptotic signaling pathway by miR-128. Our data shows that activation of p53, FOXO3A and PUMA and inhibition of SIRT1 and IGFBP5 may be responsible for miR-128-induced apoptosis in HEK293T cells. In a transcription-dependent and -independent manner, PUMA activates Bak, which may be the downstream molecule that is indirectly activated by miR-128 and causes induction of apoptosis. †indicates these have been shown in the previous study
